Serotonin
Simiiformes sp., Comparative Toxicogenomics Database, MeSH D012701

Effects on cell and tissue processes:
- Serotonin results in increased cell population proliferation, in Kidney, Cell Line (PMID 99848)
